A compound

Properties
Formula: C27H46O2
Exact mass: 402.3498
Mol weight: 402.65

Reactions
Cholesterol + Oxygen + 2 Reduced adrenal ferredoxin + 2 H+ <=> this compound + H2O + 2 Oxidized adrenal ferredoxin (R02723, EC 1.14.15.6)
this compound + Oxygen + 2 Reduced adrenal ferredoxin + 2 H+ <=> 20alpha,22beta-Dihydroxycholesterol + H2O + 2 Oxidized adrenal ferredoxin (R04855, EC 1.14.15.6)

Pathways
Steroid hormone biosynthesis (map00140)
Metabolic pathways (map01100)

Modules
Steroid hormone biosynthesis, cholesterol => pregnenolone => progesterone (M00107)

Classification
Lipids > ST  Sterol lipids > ST01 Sterols > ST0101 Cholesterol and derivatives

This compound is 22(R)-Hydroxycholesterol.
KEGG compound C05502
Also called: (22R)-22-Hydroxycholesterol; 22beta-Hydroxycholesterol

Cross-references
CAS: 17954-98-2
PubChem: 7855
ChEBI: 67237
LIPIDMAPS: LMST01010086
PDB-CCD: HC9[PDBj]
J-GLOBAL: J14.202F
